Tannic acid
KEGG compound C13452

Properties
- Formula: C76H52O46
- Exact mass: 1700.1730
- Mol weight: 1701.19

Comment
- Same as: D01959

Cross-references
- CAS: 1401-55-4
- PubChem: 586192
- ChEBI: 75211
